Pathway figure: Caspase-dependent apoptosis pathways in myofibroblasts
Paper: Unraveling SSc Pathophysiology; The Myofibroblast. Arjan van Caam, et al. Front Immunol. 2018;9:2452. PMC6242950, F3
Possible Homo sapiens genes, matched automatically to the figure's text: FAS, FADD, SMPD1, RHO, PTEN, BAD, BID, BAX, BCL2

Caption: Caspase-dependent apoptosis pathways in myofibroblasts. The extrinsic pathway is activated via death inducing signaling complex and results in caspase 8-mediated caspase 3 activity which results in apoptosis. The intrinsic pathway is triggered by cytochrome c release from mitochondria which results in caspase 9-mediated caspase 3 activity. This cytochrome c release is governed by the ratio between pro-apoptotic BAX/BAK and BCL2(XL). Pro-survival signaling affects this ratio in favor of BCL2(XL).
